PI3K/AKT and cell cycle signaling pathway model of NKTCL
Non-coding RNAs in Natural Killer/T-Cell Lymphoma. Mei Mei, et al. Front Oncol. 2019;9:515. PMC6584837, F1

The PI3K/AKT and cell cycle signaling pathway model of NKTCL. MiRNAs can influence almost every cellular behavior from transcription to translation by diverse mechanisms including the cell cycle and the PI3K/AKT pathways, among others. All the miRNAs in this figure are upregulated in NKTCL sample, except miRNA-150. This figure adapted from Chen et al. () and the appropriate copyright permissions has been obtained from the copyright holder of this work.

Text mining of the figure suggests these Homo sapiens genes: PIK3AP1, PTEN, RICTOR, MTOR, CCND1, FOXO3
